MNXR112827: L-isoleucine,[reduced NADPH---hemoprotein reductase]:oxygen oxidoreductase (N-hydroxylating)

Reaction: CO2 (MNXM13) + 2 [Oxidized NADPH---hemoprotein reductase] (MNXM729103) + (1E,2S)-2-methylbutanal oxime (MNXM730034) + 3 H2O (WATER) = 2 [Reduced NADPH---hemoprotein reductase] (MNXM728239) + L-isoleucine (MNXM728337) + 2 O2 (MNXM735438)
Not balanced or not checked.
Compounds:
- CO2 (MNXM13; chebi:16526), CO2, charge 0, SMILES O=C=O
- [Oxidized NADPH---hemoprotein reductase] (MNXM729103; keggC:C03161)
- (1E,2S)-2-methylbutanal oxime (MNXM730034; chebi:134628), C5H11NO, charge 0, SMILES CC[C@H](C)/C=N/O
- H2O (WATER; mnx:WATER), H2O, charge 0, SMILES [H]O[H]
- [Reduced NADPH---hemoprotein reductase] (MNXM728239; keggC:C03024)
- L-isoleucine (MNXM728337; chebi:58045), C6H13NO2, charge 0, SMILES CC[C@H](C)[C@H]([NH3+])C(=O)[O-]
- O2 (MNXM735438; chebi:15379), O2, charge 0, SMILES O=O
EC numbers: 1.14.14.39 (isoleucine N-monooxygenase)

The same reaction in each source database:
- KEGG R09403 (L-isoleucine,[reduced NADPH---hemoprotein reductase]:oxygen oxidoreductase (N-hydroxylating)): L-Isoleucine + 2 Oxygen + 2 [Reduced NADPH---hemoprotein reductase] <=> (E)-2-Methylbutanal oxime + 2 [Oxidized NADPH---hemoprotein reductase] + CO2 + 3 H2O
